Reaction: GTP (MNXM1103553) + ATP (MNXM3) + 5'-phospho-ribonucleotide-[tRNAHis] (MNXM727580) + H2O (WATER) = 2 diphosphate (MNXM11) + H(+) (MNXM1) + AMP (MNXM728294) + 5'-phospho-guanosine-ribonucleotide-[tRNAHis] (MNXM744108)
Mass and charge balanced.
Compounds:
- GTP (MNXM1103553; chebi:37565), C10H12N5O14P3, charge -4, SMILES NC1=NC2=C(N=CN2[C@@H]2O[C@H](COP(=O)([O-])OP(=O)([O-])OP(=O)([O-])[O-])[C@@H](O)[C@H]2O)C(=O)N1
- ATP (MNXM3; chebi:30616), C10H12N5O13P3, charge -4, SMILES NC1=NC=NC2=C1N=CN2[C@@H]1O[C@H](COP(=O)([O-])OP(=O)([O-])OP(=O)([O-])[O-])[C@@H](O)[C@H]1O
- 5'-phospho-ribonucleotide-[tRNAHis] (MNXM727580; metacycM:p-his-tRNAS), C5H7O10P2*2, charge -3, SMILES [*]OP(=O)([O-])O[C@H]1[C@@H](O)[C@H]([*])O[C@@H]1COP(=O)([O-])[O-]
- H2O (WATER; mnx:WATER), H2O, charge 0, SMILES [H]O[H]
- diphosphate (MNXM11; chebi:33019), HO7P2, charge -3, SMILES [H]OP(=O)([O-])OP(=O)([O-])[O-]
- H(+) (MNXM1; mnx:PROTON), H, charge 1, SMILES [H+]
- AMP (MNXM728294; chebi:456215), C10H12N5O7P, charge -2, SMILES NC1=NC=NC2=C1N=CN2[C@@H]1O[C@H](COP(=O)([O-])[O-])[C@@H](O)[C@H]1O
- 5'-phospho-guanosine-ribonucleotide-[tRNAHis] (MNXM744108; metacycM:pGp-his-tRNAs), C15H18N5O17P3*2, charge -4, SMILES [*]OP(=O)([O-])O[C@H]1[C@@H](O)[C@H]([*])O[C@@H]1COP(=O)([O-])O[C@H]1[C@@H](O)[C@H](N2C=NC3=C2N=C(N)NC3=O)O[C@@H]1COP(=O)([O-])[O-]

The same reaction in each source database:
- MetaCyc: 5'-phospho-ribonucleotide-[tRNAHis] + ATP + GTP + H2O => 5'-phospho-guanosine-ribonucleotide-[tRNAHis] + AMP + 2 diphosphate + H+

Names: tRNA(His) guanylyltransferase
EC numbers: 2.7.7.79 (tRNA(His) guanylyltransferase)
Source identifiers: MetaCyc RXN-12502
MetaNetX MNXR117597
